MNXR201726: reaction in the MetaNetX namespace

Reaction: Li(+) [side 1] + Na(+) [side 2] = Li(+) [side 2] + Na(+) [side 1]
Mass and charge balanced. Transport between compartments.
Compounds:
- Li(+) (MNXM2690; chebi:49713), Li, charge 1, SMILES [Li+]
- Na(+) (MNXM27; chebi:29101), Na, charge 1, SMILES [Na+]

The same reaction in each source database:
- Rhea 72415: Li(+)(in) + Na(+)(out) = Li(+)(out) + Na(+)(in)
